# SFP1 regulon (part 2 of 3)

Organism: Saccharomyces cerevisiae S288c
Source: YEASTRACT+
Targets: 3905 genes: 459 with DNA binding evidence, 3788 with expression evidence, 342 with both
Sign: positive means that the factor raises the gene's expression

PET100, BMH2, KGD2, YDR154C, HSP42, CSN9, RAV2, AHA1, ADR1, HTB1, YDR230W, TLD1, ATP5, GIC2, PIB1, MCM21, HXT6, ATP17, YRA1, NCB2, YDR417C, RPS17B, ADA2, RPS18A, GUK1,
MFA1, YDR467C, RPL37B, GIN4, EMI1, GRX2, QCR7, HSP31, CYC7, RIP1, RPS8B, SSA4, LSM4, YER121W, DSE1, RPS26B, LSM5, SPI1, YER158C, BUR6, FMP10, YER186C, GNA1, HSP12, BLM10,
DCV1, PES4, QCR6, HXK1, POX1, COX13, YGL188C, COX4, YGL177W, SOH1, RPS2, OLE1, STF2, NQM1, PIL1, CTT1, RPS23A, SYF2, YGR130C, BTN2, RNR4, YGR182C, QCR9, ZPR1, RPS0A,
MPC3, SOL4, WSC4, FSH1, COX6, CUP1-1, CUP1-2, GRE3, OM45, RPL16A, RPI1, PIG2, PRM2, YJL206C, RPL39, BUD19, QCR8, RPS21B, GSM1, MEF2, CYC1, YJR096W, ATP2, TOR2, STE3,
RPS27A, NNR2, MCR1, SDH3, HAP4, MDH1, YNK1, YKL066W, MSN4, GPX1, ATP7, FMP46, RPL40B, YBT1, SDH2, UBI4, RIX7, HSP104, SSA2, YLL020C, KNS1, COX12, TRX1, NRS1, YLR108C,
AHP1, PUT1, APS1, TFS1, COQ9, CPR6, YLR217W, NDL1, ECI1, CTS1, YLR294C, ATP14, YLR311C, ATG39, TMA10, CIS1, RPS29A, ART10, COX8, MSC1, NDI1, CYB2, PRM6, CAT2, RCF1,
RPS18B, EIS1, ARA2, AAC1, ABF2, YMR090W, SPG4, RPL13B, SIP18, YMR181C, HSC82, FUS2, YMR245W, MLO1, COX7, LIP1, GOR1, BSC4, ATX1, IES2, YNL203C, RPL42A, LSM7, MFA2, YPT53,
YDJ1, COX5A, NCE103, HHT2, HHF2, PBI2, SIS1, CIT1, RCF2, MRPS12, DCP1, MDH2, ZEO1, YOL099C, INP54, HSP10, GCY1, YOR121C, MPC54, AIM41, RPL33B, CDC31, RDL1, YOR289W, RPS10A,
SNC2, TYE7, ALD4, ATP15, HSP82, USV1, OXR1, APL5, UIP4, CTI6, PRM4, CQD1, SSE1, EEB1, RPL21B, ATP4, MET31, SKS1, MRPS16, LSP1, ATP20, RPL43A, NHP6A, JID1, ROX1,
RPS23B, NCE102, NCA2, CUR1, MMS1, QCR2, PEX22, SNC1, FUN30, FUN14, SSA1, YAL004W, EFB1, CDC15, ATP1, ATG8, SSA3, PRX1, MOH1, RRT1, COR1, RPL19B, HTA2, HTB2, ECM15,
HHF1, HHT1, CPP1, OLA1, ETR1, ATP3, MRX18, NRG2, TIP1, HSP26, UBC4, TDH1, IRC18, YML040W

Microarray analysis - wt vs TF mutant (indirect evidence; Marion 2004, PMID 15353587). Strain S288c. Condition: YPD medium + 100nM rapamycin 30'. Genes positively regulated (64):
YCL042W, VMA1, YDL163W, RPP1B, YDL096C, RPP1A, YDR187C, RPP2B, PAC11, PRB1, MNN1, PTC2, YFL066C, RPL9A, LEU1, VAS1, YGR176W, ATF2, XKS1, ENO1, YHL050C, IMD2, YHR218W, SEC24, CBP1,
RPS22A, BBC1, MPP10, FRE2, CWP1, TEF4, TPO1, PDC1, FRE8, STM1, ASP3-3, CBF5, YLR339C, YLR465C, YRF1-4, SPT5, ASC1, DSK2, ADH2, ERR3, SLA2, ZWF1, SSB2, RPS3, RPL16B,
ARE2, RPS15, RPP2A, EFT1, PNS1, MRM1, HRK1, ERR1, ODC1, RQC2, PMT2, YAR075W, RPG1, YEL076C

Microarray analysis - wt vs TF mutant (indirect evidence; Jorgensen 2004, PMID 15466158). Strain S288C. Condition: Cells were grown for 8hrs in log phase in rich glucose media and harvested. Genes positively regulated (502):
FLO9, PHO3, PHO5, SND3, RAD16, LYS2, YBR138C, MAK5, RPB5, FZO1, RPS6B, GDT1, RPS9B, RPL21A, ARO4, APA1, HIS4, YCP4, PGK1, YCR087W, NOP6, GGC1, RPL35A, RPL35B, RPP1B,
BUG1, RPS16B, RPL13A, RPP1A, RPL31A, SYO1, RPS29B, LHP1, YDL050C, NOP1, RPL4B, GCV1, SES1, RPS11A, MRH1, KRS1, TGL2, RPS13, RLI1, VBA4, RPA14, HOM2, TRM82, SDH4, CPP2,
RTN1, MET32, ATP5, UTP4, YDR341C, RPP2B, EFT2, HPT1, YDR417C, RPL12B, RPS17B, RPS18A, RPL27B, PHO8, RPL37B, YDR514C, QCR7, YRF1-1, YEL077C, DLD3, PRB1, RPL12A, MAK10, HYP2, MTC7,
VMA3, SNU13, URA3, PXP1, NTF2, TIR1, GCD11, ARB1, PHM8, HIS1, RPL34A, HMF1, VTC1, ALD5, RPS24A, AIM9, MET6, AST2, RPS8B, RPL23B, RPS26B, FTR1, BUR6, YFL068W, YFL067W,
YFL066C, RPL22B, RPL2A, RRT5, RPN12, HXK1, ZRT1, HXK2, GUS1, CHC1, RPS26A, NUT1, INO80, ARO2, RPL9A, RPL1B, RPS2, ARC1, RPL28, YGL102C, GUP1, DBP3, RPL7A, ERV14, RPL24A,
RPL30, LEU1, VMA7, RPS25A, GSC2, RPL26B, YGR079W, RPL11B, RPS23A, YGR137W, SKN1, RPL24B, CYS4, TIF4631, UBR1, TYS1, SER2, YGR210C, RPS0A, GND2, RAD2, MES1, SCW4, YHL050C, RPL8A,
RIM101, RPS20, RPL14B, RPL27A, DED81, YHR020W, RPS27B, CIC1, FUR1, SPL2, ARO9, RPL42B, NMD3, FMO1, LNP1, EGD2, RPN10, RPS4B, BAT1, PHO12, IMD2, YHR219W, GUT2, RPL40A, RPL16A,
COX5B, THS1, RPS24B, SEC6, RNR3, GPP1, RPL34B, PKP1, HIS6, RPL2B, YIL014C-A, NRE1, OPT1, SOP4, RPS14B, RPS22A, RPL39, BUD19, ATP12, ATG27, RPL17B, SSY5, RPA34, TIF2, RPS21B,
ALB1, MPP10, SAG1, SUI2, MHO1, TMA22, ILV3, RAV1, SSC1, ANB1, LIA1, ATP2, RPS5, ENT3, RPS4A, BAT2, URA1, DOA1, SAC1, PRS1, RPL17A, SNU114, RPS27A, YKL153W, GPM1,
OAC1, YKL107W, CWP2, CWP1, TEF4, TMA19, DEF1, PHD1, YKL030W, MAE1, MRT4, SFT1, RPL14A, SAP190, GMH1, UIP5, FMP46, HFL1, DYN1, RHO4, LAS1, MTD1, MRPL20, PRP16, BAS1,
GEX2, MHT1, YLL056C, PRP19, YLL032C, BRE2, MEU1, COX12, TRX1, RPS0B, FRS1, RPL22A, BUD28, PER33, SND2, RFU1, RPL10, YLR112W, GID11, STM1, RPS31, CBF5, RPL37A, NOP56, YLR198C,
YKE2, YLR217W, CCC1, BNA5, FAR10, GPN3, YEF3, YLR257W, RED1, RPS28B, GSP1, ECM38, MET17, ACO1, RPL38, RPS25B, YLR339C, RPP0, RPL26A, DIC1, ILV5, RPS22B, ELO3, RPS29A, RPL31B,
URA4, IMD3, RPS1A, RPL6B, FPR4, YLR462W, YLR464W, YRF1-4, YML133C, PHO84, URA5, RPL6A, RPS1B, IMD4, RPS18B, RPS17A, APT1, MRPL39, PLB2, CLU1, BUD22, EIS1, AAC1, FET3, ILV2,
ASC1, RPL15B, RRB1, RPL13B, RPS16A, NDE1, TIF34, GCV2, RPL36A, ICY1, CLN1, RPS10B, RPL20A, ADG3, HOR7, ADH2, UBP15, YMR304C-A, PSE1, NIP1, FET4, ERR3, YRF1-6, YNL338W, RPS19B,
RPL18B, GIS2, RPA49, SUI1, ZWF1, PPN2, SSB2, IPI3, RPS3, RPL42A, AAH1, YNL134C, RAS2, RPS7B, TOM7, RPL16B, RPL9B, AQR1, IDH1, NCE103, PYP1, RLP7, YNR014W, TIM23, TRM112,
NOG2, HPF1, GRE2, NOP8, RIB4, CDC33, RPL25, RPL18A, SHR5, ZEO1, WRS1, IRA2, BRX1, RPS15, RPP2A, YOL014W, RCL1, UTP23, AUS1, DBP5, CKA2, RPL3, CYT1, DIA2, TMA46,
RKI1, RPS7A, LEU9, EFT1, IDH2, PNO1, RPS28A, GLN4, RPS30B, HIS3, YOR203W, RPB8, RPL33B, RPS10A, YOR300W, YOR302W, BIL1, YOR309C, NOP58, RPL20B, RPA43, RPA190, YOR342C, GDS1, VTS1,
PDE2, ALD4, GDH1, ERR1, DIP5, YAH1, YPL245W, YPL238C, SUI3, NEW1, RPL1A, PCL8, RPL7B, PEP4, RPL33A, RPL5, CAR1, SSU1, RPS6A, RPS9A, RPL21B, EGD1, VTC3, ICL2, RPA135,
ATP20, HTS1, GLN1, TIF5, RPL43A, YPR044C, SPE3, TKL1, YPR092W, YPR096C, RPL11A, RPC40, RPS23B, ASN1, TIF3, DPM1, RPO26, YPR202W, ECM1, GCV3, EFB1, PHO11, IMD1, YAR075W, YBL113C,
YBL111C, ATP1, RPL32, RPL23A, HOI1, ILS1, RPS8A, PRX1, URA7, POL12, PET9, YBL028C, RPL19B, ACH1, OLA1, RPL4A, ATP3, RFS1, YRO2, HSP26, RPG1, RPL19A, PRY1, YJL070C, MPM1,
YCL019W, YEL076C

Microarray analysis - wt vs TF mutant (indirect evidence; Jorgensen 2004, PMID 15466158). Strain S288C. Condition: Cells were grown for 8hrs in log phase in rich glucose media and harvested. Genes negatively regulated (126):
YBR099C, GRS1, ADH5, MRPS9, RTC2, YBR287W, KRR1, RRP7, YCR013C, ELO2, THR4, HO, NHP2, TRM8, NRP1, RPC53, SLC1, SUP35, ADK1, MRP1, TIF35, PUF6, PMP2, MOT2, PAB1,
BCK2, SEC53, MIL1, FRS2, YBP2, TOM20, GCD2, YGR117C, YGR160W, ZPR1, PFK1, YGR242W, PRS3, THR1, YHR130C, UTP9, SMN1, QDR2, EFM4, SNL1, LAA1, ACO2, GON7, PFD1, HSP150,
CIS3, VPS35, LSM1, YJL120W, GPI14, YJR071W, HMS2, EBP2, PIR3, UFD4, LDB18, LOT6, RIC1, YLR041W, CSF1, ACS2, DBP9, YLR287C, KAP95, DCK1, DAT1, ADH3, STO1, SGS1, ESC1,
TRI1, ZRC1, PET111, TIF11, ABZ2, PFS2, MRPL17, PSY2, NIS1, NOP2, YNR021W, RPS19A, TRM10, GPD2, TIR4, TOM6, TFC7, RPB10, WTM1, VPH1, SFG1, PDR10, RPS12, ERR2, SAM4,
SRP68, NOG1, VPS16, RRP12, TIF6, YOP1, YPR050C, ARO7, SNT309, CDC19, FUN12, SSA1, AVT5, BOI1, AAR2, FUI1, CHS3, YBR027C, CDS1, HMT1, FMP23, REB1, UBP14, SDC25, YJL114W,
LYS21

Microarray analysis - wt vs TF mutant (indirect evidence; Gertz 2005, PMID 16077013). Strain S288c. Condition: Mid-exponential phase cells cultivated in YPD growth medium. Genes positively regulated (330):
PHO5, SUP45, RPB5, CDC28, YBR206W, YBR242W, HIS7, TRS20, CHA1, POF1, RRP7, NFS1, STP22, RSC6, AHC2, CDC50, SSB1, NOP6, YCX1, RTN2, UGX2, YDL158C, NOP14, RPL35B, ASM4,
YDL086W, SUB2, RPL13A, RPP1A, UBC9, USO1, MRP10, NOP1, RPC11, MAK21, PPH3, RRP8, SSS1, RLI1, UBC13, SAC6, HOM2, TRM82, RAV2, SEC26, TRS23, SRP101, HDA2, SUR2, RSC3,
MRPL35, YDR341C, SVF1, YRA1, EFT2, UBA2, RPL12B, DYN2, RPS17B, RPS18A, GUK1, RMT2, RPL27B, RIB3, SLD5, RPL37B, URC2, YEL068C, FRD1, RAD23, ANP1, HYP2, SNU13, GIM4, MNN1,
SBH2, TPA1, HOM3, MOT2, ALD5, UTP7, SBH1, TRP2, MET6, RPL23B, GDI1, YER138W-A, BEM2, YPT1, MOB2, RIM15, CAF16, VTC2, HXK2, GUS1, ADE57, ARO2, COQ8, SNF4, USE1,
SPC105, DBP3, GET1, LEU1, EFM5, CUL3, ECT1, YGR017W, RPS25A, RPL26B, ACB1, COX18, PAC10, RPL11B, VAS1, VMA21, COG2, UTP8, UBR1, TYS1, HGH1, SKI6, PCT1, YGR210C, NAS6,
SDA1, PXR1, RPL8A, SNF6, RPL14B, VPS29, THR1, NCP1, RSC30, FYV4, VMA22, SSZ1, SSF1, ERG7, NOP10, GAR1, GGA2, UBA4, ARP1, NSG1, CTR2, RPS4B, COA1, RPL40A, CCT2,
QDR2, MOB1, LYS12, SER33, MMF1, EMC5, NUC1, ECM25, PHO90, SOP4, RPS22A, RPS21B, BBC1, OST1, AVT1, ESS1, MNN14, CCT5, BUD4, YUH1, URA8, RPS4A, TOR2, HYM1, RPL17A,
RPS27A, YKL107W, TEF4, DEF1, SWD2, NAP1, RPS21A, TRZ1, MTD1, MRPL20, RPL40B, PAM18, SNF7, ADE16, PDC1, SHM2, BUD20, RPL10, BOS1, STM1, DPH5, CBF5, RPL37A, MMR1, MAP1,
SEC22, RPS30A, YLR294C, RPL38, RPS25B, RPL26A, ADE13, ELO3, SKI2, SFP1, RPL31B, IMD3, YML119W, PRP39, RPS17A, YML018C, GIS4, TAF4, PLB2, ARG7, YPK2, ASC1, RPS16A, MMT1, SSO2,
ADD37, RPL36A, MGL2, GUA1, ESC1, RPL20A, RKR1, COX7, PPA2, ABZ2, ATM1, LEM3, RFA2, RPS19B, RPL18B, MID1, SIP3, RPA49, SSB2, IPI3, FMP41, AAH1, FAR11, MRP35, TOM70,
APP1, RHO2, TCB2, MKT1, YDJ1, GCD10, RLP7, TRM112, RPL25, SMF1, RPS19A, RPL18A, MDY2, ITR2, SDD3, WRS1, BRX1, GAL11, YOL046C, SFM1, CKB2, DBP5, CKA2, ARF3, RKI1,
ORT1, MED4, ALE1, HIS3, RET1, RFC1, RPL33B, DFR1, ABP140, MET7, PUS7, CLP1, TMA16, RPT4, PLP2, DGK1, MYO2, MIP1, VMA4, ALA1, CET1, APL5, RPL33A, TIM50, RRP12,
SEC8, RDS3, MRPL51, SNT309, CTR1, RPS23B, NOC4, CYC3, RBG1, FUN26, EFB1, NUP60, RPL23A, ILS1, RPS8A, MRPL16, YBL028C, HIR1, CHS2, RFC5, RTT101, YDR098C-A, YDR261C-C, YGR161C-C, YJR026W,
YLR227W-B, YML040W, YPR158C-C, YBL005W-A, YGR161W-B

Microarray analysis - wt vs TF overexpression (indirect evidence; Chua 2006, PMID 16880382). Condition: Cells grown in selective medium supplemented with 2% raffinose before induction with 2% galactose for 3 h. Genes positively regulated (147):
FLO9, TIM12, PHO3, PHO5, CDC28, AAG1, LEU2, YCR090C, YDL241W, SCM3, RPL35B, YDL038C, BSC1, CPP3, KRS1, NRG1, RPC11, ATC1, PHM6, HPT1, SPS1, DLD3, SDD1, SNU13, ERG28,
ACA1, HOM3, MRX1, LOC1, YGL262W, ADH4, COG1, EDC1, RAD54, SUT1, TOS8, ROM1, PDC6, PPT1, YGR127W, SOL4, WSC4, YHR022C, INM1, FSH1, YHR054C, HXT1, FUR1, RPC10, FLO5,
YHR213W, PHO12, IMD2, SMU2, TMA108, LYS12, CAB2, ACO2, VPS35, RRN7, TPH3, NOP9, ANB1, MNN14, JEN1, LOT5, SRP21, OAC1, HOT13, MAE1, TCD2, AUR1, KTR2, SKG1, AQY2,
FCF2, RMP1, YKE2, RSA3, IFH1, GPN3, YLR297W, EST2, GRX8, SFP1, IMD3, NGK1, ORC1, PIF1, IMD4, USA1, HXT2, CCS1, ISF1, ILV2, LDO45, SWP1, YMR181C, RGM1, GUA1,
ADG3, PRM15, LCB1, ADH2, FET4, ORC5, MPF1, MEP2, AAH1, MRP35, SNI445, BUD17, HXT17, WSC3, ADH1, GPD2, HMS1, EXO1, AKR2, MSA1, THI72, HIS3, ODC2, TMA16, YTM1,
SLY41, TYE7, FDH1, YPL278C, YPL245W, GUP2, SPE3, YPR078C, GDH3, NUP60, FLO1, YAR062W, PHO11, IMD1, BNA4, YBL081W, YBL029W, FUS3, FIG1, YJL043W, IRC18, CSH1

Microarray analysis - wt vs TF mutant (indirect evidence; Chua 2006, PMID 16880382). Condition: Cells grown in synthetic medium supplemented with 2% dextrose. Genes positively regulated (92):
PHO3, PHO5, TKL2, YBR220C, RRT2, ARO4, HIS4, CIT2, HEM3, RGT2, HSP42, TRP4, RMT2, PHO8, GRH1, RAD23, GAL83, HOM3, PCL6, ICL1, PTC2, GNA1, RET2, YFR057W, ZRT1,
AGA2, RPL30, PPT1, CYS4, ATF2, ZPR1, YGR226C, PHO81, ENO1, GND2, SOD2, ARG4, APE4, FUR1, SPL2, PEX18, PHO12, IMD2, SGA1, NPA3, TEF4, MAE1, DPS1, PAU23, ZRT2,
PWP1, MAP1, PEX30, SFP1, PHO84, IMD4, ILV2, LCB1, STB1, YGP1, AAH1, NOG2, ZPS1, ARG1, SPE2, RPS15, YOL014W, LEU9, HEM15, HIS3, GDS1, MRS6, DIP5, YPL245W, CSM4,
ISM1, TRM44, RPA135, VMA13, OPT2, BDH1, AIM2, CLN3, PAU7, PHO11, IMD1, SCS22, MNN2, OLA1, SCP160, LYS20, IMP21

Microarray analysis - wt vs TF overexpression (indirect evidence; Chua 2006, PMID 16880382). Condition: Cells grown in selective medium supplemented with 2% raffinose before induction with 2% galactose for 3 h. Genes negatively regulated (65):
AGP2, HXT15, LRG1, HO, YDL124W, RTK1, RPN4, MAF1, STE14, YHP1, CYC7, YEL023C, GTT3, CHO1, IGD1, SAP4, PYC1, ALK1, ERG4, MSB2, RME1, YGR045C, MUP1, MSR1, OM45,
BAR1, ELO1, INO1, ENT3, APE1, YJU3, MLO50, YLR108C, AHP1, YLR152C, MMR1, TUB4, EXG1, NKP2, TSL1, MIX17, HOF1, MRPL44, EGT2, RAS2, IDH1, NCE103, SAM50, AAD15, GRE2,
NDJ1, TOS7, PDR5, SCP1, GPB1, DIP5, FMP40, ALD6, NCE102, GPH1, GCV3, ADE1, CDS1, BAP2, TOK1

Microarray analysis - wt vs TF mutant (indirect evidence; Chua 2006, PMID 16880382). Condition: Cells grown in synthetic medium supplemented with 2% dextrose. Genes negatively regulated (99):
TOS1, SRB6, CHA1, TIM22, SFA1, PPH21, BRE1, NPC2, GCV1, TGL2, SED1, SPO71, SDH4, ADR1, SIR4, ATP17, QCR7, EDC2, GLN3, SWI4, DSE1, YER138W-A, SPI1, PET122, YER158C,
ACT1, HSP12, SPC105, MAD1, PMC1, GSC2, CLD1, SKN1, CIR1, SCW4, BGL2, COX6, ARO9, DSE2, UBP7, GUT2, TPM2, RPI1, PRM5, SLM1, SPO22, MGM101, CWP1, MIF2, MSN4,
UTH1, PLN1, YSR3, SRL2, YPT6, CTS1, EXG1, BDF1, FMP27, ATP18, CYB2, RCF1, HXT2, RTP1, SPG5, HOR7, GOT1, PCL1, MFA2, DCP2, COG6, NCE103, HHT2, HXT17, DCP1,
ZEO1, IRA2, AVO1, PEP12, SLK19, YOR338W, PDE2, RAD17, FDH1, FEX2, ACM1, SPC29, SRL4, IRC15, NCE102, MYO4, LDS1, YAR064W, APN2, HTA2, HHF1, ATP3, PRY1, CHM7

Microarray analysis - WT vs TF Deletion (indirect evidence; Cipollina 2008, PMID 18174152). Strain cen.pk-113-7D. Condition: Cells grown in 1-liter working volume chemostats at 30 °C, stirred at 800 rpm, pH controlled at 5.0, constant working volume and in Steady-state. Ethanol-limited culturesgrown aerobically at a dilution rate of 0.10 h⁻¹. Transcription factor gene deletion. Genes positively regulated (282):
PAU8, TAF5, MCM7, MET8, TDP1, YBR225W, ARO4, SUL1, MGR1, LEU2, ILV6, STP22, SOL2, PTC6, CDC39, UGX2, NRP1, PHO2, YDL057W, PRP11, YDL038C, GPR1, GPM2, SAN1, ENT5,
ARG82, RTN1, SWM1, YDR262W, CCC2, TRP4, HKR1, CAD1, SNX41, BNA7, YDR474C, PEX29, IZH1, PRB1, FRD1, GTA1, RAD23, PXP1, SPC25, PRO3, ERG28, ACA1, HOM3, MRX1, GET2,
RAD51, SHC1, AVT6, DDI1, YER152C, AGP3, LAM5, RIM15, GAT1, IOC3, CMK1, YFR018C, SAP155, GUS1, KIP3, CLG1, YPT32, STR3, ATG1, CUP2, AMS1, GPG1, SLD3, MMS2, SCY1,
HNM1, OLE1, MST27, PIB2, ATE1, MCY1, SCM4, YGR054W, RSC1, CLD1, SHY1, MEP1, ECL1, TRX2, MPC3, ENO1, GND2, HUA1, SBP1, RPL8A, GUT1, OCA5, DUR3, MRP4, THR1,
GRE3, APE4, YHR138C, LAM1, MTG2, ATG7, ENO2, ERG9, MDM31, SCH9, IMD2, RRD1, KGD1, SEC24, RCI37, RGI2, MET30, PKP1, GVP36, YKE4, TIM44, DOT5, PAN1, MND2, DAL2,
IRC24, HYR1, GTT1, IMA4, ATG36, MRS3, YJL132W, YJL118W, GZF3, TDH2, ILV3, ESS1, HUL4, UTR1, BNA2, YJR079W, URA8, SOD1, RSM7, TDA4, HMS2, THI11, JEN1, EAP1, PRS1,
RCN1, GPM1, AVT3, PRR1, PHD1, RGT1, SKA1, NAP1, FMP46, SIS2, BAS1, DPS1, UBR2, ADE16, EMA19, IES3, SPT8, REX2, MSL5, YPS3, SEC10, TAG1, UPS1, FRE1, HAP1,
YLR257W, DIC1, YLR358C, VPS38, CSR1, SFP1, DAT1, HMG1, UBX2, PLB2, AVO2, ISF1, SPG4, ILV2, SHH3, LDO16, SIP18, RAD14, DSK2, FCP1, PRM15, KRE1, YNL303W, TOS6, ERG24,
ZWF1, NAR1, SSB2, YNL208W, MDG1, YGP1, MEP2, RNH201, MRP7, ZNG1, SOL1, YNR068C, COS10, PAU6, HPF1, IZH4, CRT10, ARG1, RCL1, MDM12, AHC1, TGL5, LPX1, TMA46, RPO31,
WTM1, COT1, PUT4, MRS6, YPL277C, MDL2, PLC1, ATG41, GYP5, RVB2, FAS2, GRE1, FMP40, HRR25, AIM44, PRM4, RAD53, ISU1, CAR1, HTC1, DIG1, ELC1, ERG10, ERV2, UBA3,
YPR130C, CTF4, DPM1, HPA2, GDH3, PTA1, CYC3, FUN19, PRP45, ATS1, DEP1, CYS3, YAT1, IMD1, YAR075W, AVT5, ALG3, SSA3, RRT1, RIB1, HEK2, RPS11B, REG2, HSP26, RPG1,
TAX4, YJL068C, MHP1, IMP21, SNR73, SNR75, YHL030W-A

Microarray analysis - WT vs TF Deletion (indirect evidence; Cipollina 2008, PMID 18174152). Strain cen.pk-113-7D. Condition: Cells grown in 1-liter working volume chemostats at 30 °C, stirred at 800 rpm, pH controlled at 5.0, constant working volume and in Steady-state. Ethanol-limited culturesgrown aerobically at a dilution rate of 0.10 h⁻¹. Transcription factor gene deletion. Genes negatively regulated (374):
YBR090C, YBR096W, YMC2, SHE3, APD1, ARL1, POP7, SWD3, NTC20, KTR4, TRS20, YPT10, TSC10, MRPL37, YBR292C, YCL065W, FUS1, FRM2, PGS1, CDC10, PET18, FIG2, MPH2, OST4, HEM3,
RDI1, YDL109C, YDL085C-A, RXT3, GRX6, SNQ2, GCV1, PST1, TGL2, MKC7, UBC1, SLY1, CPP2, MFB1, GTB1, HTA1, YDR248C, DPP1, SRB7, GIC2, HIM1, CNL1, DXO1, FRQ1, YHP1,
GUK1, MFA1, PRP3, STL1, UTR2, NPP2, GCN4, RSM18, GPP2, IES5, YER134C, GRX4, YER188W, RGD2, TUB2, STE2, MRX20, CNN1, VRG4, SPT16, FLC3, CDC20, YGL108C, RPB9, AGA2,
ERG4, TIM21, YGR035C, SPT4, SMD1, VMA21, SYF2, PRE9, FYV8, YPP1, RSM27, HSV2, YTA7, YOR1, WSC4, RIM4, OSH7, VPS29, SLT2, DOG2, FSH1, PAN5, RRP3, LRP1, TRA1,
GEP4, LSM12, YHS7, CHS7, RTT107, CDC23, GND1, PPX1, ASG1, RPI1, PRM5, ATG45, BAR1, DAL1, YIR042C, VTH2, YJL218W, YJL213W, NUC1, YJL193W, SOP4, PFD1, TOH1, SET2, FAR1,
TIM17, URA2, LSM1, PRM10, APS3, YJL017W, TPH3, SPC1, GPI14, GEF1, ISY1, HOC1, STE18, NNF1, JHD2, PMT4, MPH3, ACP1, MRP49, TPK3, MCD4, KDX1, RPS27A, MRPL31, ABF1,
KTI12, AAT1, GFA1, HSL1, CWP1, HOT13, MUD2, OSI1, CDC16, ATP7, VPS1, FPT1, PRY2, VPS51, SPC34, KAE1, BET3, DRE2, MTD1, MRPL20, PTR2, SKG1, SIR1, MHT1, LDB18,
ISA1, SSA2, EMC6, THI73, NSE1, LOT6, IZH3, NFG1, MLO50, FCF2, SPC3, RGR1, BOS1, EMP70, RAX2, ERG27, REX3, YLR108C, YLR112W, SRN2, UPS2, YLR177W, YLR179C, VTA1, COQ9,
BNA5, TMA7, YSH1, SEC72, ATP14, YHC1, EXG1, HRI1, ACO1, UBC12, CDA2, MRPL15, TAD3, MID2, FKS1, ADE13, DCR2, NMD4, ARC18, YLR402W, SEN1, SST2, GAB1, YML096W, BET5,
ERV41, HUG1, GSF2, OST6, TAF11, RAD33, YAP1, ANY1, SOK2, MSS1, YMR027W, CSM3, STV1, SAM37, VPS20, CTF18, NPL6, PKR1, SWP1, CTL1, SSO2, VTI1, CIK1, ERG2, YMR209C,
GAS3, RPS10B, RNH1, RNA1, DFG5, GSR1, SCW10, ADH6, YMR321C, LEM3, ABH1, CLA4, MRPL10, WSC2, PRM1, BNI4, SSU72, CHS1, SRP1, YNL179C, BNI5, YNL165W, IBD2, PGA1, IGO1,
GIM3, PGA2, MFA2, TEP1, TOM70, RHO2, TOP2, MKT1, YDJ1, ARP5, YNL058C, SFB2, SIW14, HHF2, VPS27, MRPL50, MRPS12, AGA1, LYS9, YNR065C, ZPS1, BSC6, TPT1, SDD3, GPM3,
GAS5, YOL029C, YOL024W, TOS7, CSI2, DNL4, NRT1, SGO1, RTS2, KTR1, RAS1, IDH2, THI80, SER1, ISU2, YOR238W, ABP140, ENV9, YOR248W, HNT3, PAC1, PLP2, TIM18, FRT1, ALA1,
PRE10, SCP1, RAD17, RPS12, KAR9, DIP5, BBP1, HUT1, IQG1, CIN2, CET1, RKM1, TYW1, APL5, MF(ALPHA)1, SPT14, POC4, EEB1, YPL088W, ATP4, SGF11, RET3, HAL1, CMR3, YME1,
MCM16, YPR071W, SNT309, YTH1, MRI1, AXL1, GCV3, POP5, SWD1, SEN34, BUD14, SKT5, YBL036C, LAA2, LDB7, HTA2, HTB2, BAP2, ALG14, YBR075W, SRS2, NET1, LAS21, MNC1

Microarray analysis - WT vs TF Deletion (indirect evidence; Cipollina 2008, PMID 18174152). Strain cen.pk-113-7D. Condition: Cells grown in 1-liter working volume chemostats at 30 °C, stirred at 800 rpm, pH controlled at 5.0, constant working volume and in Steady-state. Glucose-limited cultures grown anaerobically at a dilution rate of 0.05 h⁻¹ Transcription factor gene deletion. Genes positively regulated (641):
EXO84, YMC2, VID24, CMD1, MAK5, SUP45, ADH5, TYR1, SMY2, UMP1, ECM31, EHT1, MCM7, ERV15, AME1, ENP1, ARO4, REI1, MRPL37, CHK1, PAF1, SUL1, MAL33, MAL31, MAL32,
YBR300C, APA1, LDB16, RER1, CDC10, MRPL32, CIT2, SLM5, NPP1, ELO2, RRP43, SED4, CPR4, YPD1, NHP2, STE7, NOP14, CDC53, POL3, GET3, BUG1, RPN6, BRE1, SYO1, TSR1,
NAT1, PUS9, DBP10, NOP1, MCD1, NHP10, YRB1, RAD57, SOK1, GCV1, SES1, MAK21, IPT1, ARX1, APC4, ENT5, HOM2, SAC3, ACL4, SEC5, CDC37, SUP35, CCT6, RVB1, MSS116,
CBS2, RKM2, LYS4, CTA1, RKM4, RRP45, SRP101, BFR2, PRO1, TFB1, OMS1, SVF1, MRP1, SBE2, ATO3, SHE9, SXM1, CAD1, RPN9, BNA7, TIF35, UTP6, RMT2, SLD5, MZM1,
PUF6, ITR1, SDH7, RBA50, DLD3, POL5, VMA8, FRD1, VAC8, PRE1, FAA2, SBH2, GCD11, ERG28, ACA1, HOM3, AIM10, RTT105, KAP123, TMN3, NSA2, LCP5, RPO41, RPL22B, SMC1,
LOC1, NIC96, GCN20, UBP6, HXK2, RAI1, GUS1, SAP4, SDT1, COG1, CDC55, TPN1, SUT1, INO80, ARO5, VPS45, NUP145, MPC1, DBP3, PYC1, SDS23, SCW11, JAC1, ERG4, ERG26,
CUL3, YGR017W, POP6, RME1, SCM4, FMP48, TOM20, GCD2, UTP22, NOP7, SRB5, VOA1, SHY1, YGR117C, CYS4, PUS6, RBG2, ERG1, TYS1, ELP2, CIR1, TRX2, SDA1, GCN5, MES1,
YGR272C, YHL042W, RPL8A, PRS3, TIM10, ARG4, DED81, YHR020W, DOG2, INM1, CIC1, RPF1, GAR1, CTM1, UBA4, IMP3, TDA11, UTP9, RIX1, CCT2, FLX1, ASG1, BMT5, LYS12, UTP25,
AIR1, THS1, SEC28, SER33, RGI2, APQ12, CKA1, SNL1, PDR11, PRI1, SQT1, YJL213W, CBP1, YJL206C, RCY1, ACO2, PHO90, VPS35, RPA34, CCT7, GZF3, UTP10, SET4, PAM16, GSH1,
SAP185, RNR2, CCT3, MAD3, RPC17, NOP9, PRE3, MPP10, APL1, SUI2, TMA22, LSM8, URB2, VPS55, ANB1, OSM1, RAD7, HIT1, MNN14, TOR1, LIA1, EAF6, ACF4, ILM1, STR2,
SGM1, URA1, DOA1, UBA1, LOS1, COY1, EBP2, SRP102, SHE2, YPK1, RRN3, AAT1, APE1, SMY1, PSG1, LHS1, STB6, NUP100, ANR2, MAK11, PUT3, ARC19, MRT4, HEL1, ALY1,
DBP7, YSR3, TFA2, SIS2, TRZ1, MTD1, RPF2, NUP133, HBS1, OMA1, TVP38, ATG10, YLL032C, SOF1, DRS1, NOC3, CMS1, RLP24, TEN1, PPR1, SDO1, AFB1, EMA19, FCF2, SHM2,
FRS1, PER33, EMP70, SMC4, ALT1, XDJ1, ERG27, CFT2, ZRT2, SPE4, STM1, ACS2, APS1, CBF5, SWI6, TOS4, NMT1, NOP56, YKE2, SEC13, ATG38, CDC123, RSA3, UTP13, IFH1,
GPN3, MAP1, YEF3, CQD2, DBP9, YLR278C, NNT1, ATP14, MRPL15, SFH1, TMA10, MID2, ADE13, GRX8, RPS22B, MDM30, SSQ1, ARC18, VID22, IKI3, AFG2, SFP1, UTP21, INA1, IMD3,
VMA6, YML131W, COX14, GTR1, YML108W, URA5, VPS9, RPM2, BET5, FPR3, ERV41, RPS1B, PPZ1, MRPL39, ERG6, YAP1, YPT7, ADI1, BUD22, ERG5, SPO20, TAP42, FAR8, ARP9, ERB1,
STB2, ABF2, NAM7, ISF1, NPL6, UTP15, SNZ1, MED11, MGR3, ADE17, STO1, ECM16, RRB1, JLP2, RPS16A, MLH1, HOT1, MRPS17, ICY1, ROT1, RAD14, EFR3, GUA1, RRP5, RPS10B,
PEP5, TRI1, RNT1, YHM2, RPL20A, TIF11, FCP1, PRM15, ABZ2, HAS1, GOT1, PSE1, NIP1, YMR317W, PHA2, ATP11, KRI1, PUS4, SEC21, IST1, DSL1, FOL1, GIS2, MRPL17, RPA49,
PDR16, POP1, SSB2, RIO2, GCR2, SRP1, KAR1, UBP10, NPR1, IPI3, MRPL22, NSG2, YCK2, GIM3, PGA2, MPF1, AAH1, MRP35, TOM70, RPC19, CYB5, NOP15, SNN1, END3, IMP4,
RPL9B, AQR1, NOP2, OCA2, COG5, YIP3, COG6, BDP1, PBI2, PYP1, MRP7, RLP7, RPC34, MRPL50, MPP6, TRM112, LYS9, PEX11, PSF3, CTR9, NOP8, ARG8, CDC33, PFK27, SDD3,
WRS1, RFC4, TRM10, ATG34, BRX1, MET22, APM4, PRS5, ARG1, AIM39, SMC5, LAG2, TSR4, TLG2, RRP6, UTP23, AUS1, YOR013W, EXO1, AKR2, CYC2, CKB2, GLO4, WHI2, IRC23,
DBP5, ETT1, NOB1, RPL3, GYP1, CDC21, UFE1, ATX2, TMA46, RKI1, OST2, LEU9, CEX1, RPT5, AFI1, ORT1, EFT1, PNO1, SPP2, MTR10, SEY1, GLN4, LCB4, ALE1, SYC1,
BFR1, HIS3, NOC2, RET1, NPT1, RPB10, AIM41, RUD3, RPB8, RPL33B, HES1, YOR238W, MET7, PUS7, ESA1, DSE3, VPH1, CAF20, HEM4, PLP2, YOR283W, RPS10A, RRS1, BIL1, SLY41,
NOP58, MRS2, KRE5, YOR338W, RPA43, RPA190, YOR342C, GDS1, PRT1, PRE10, RAD17, MRS6, PBI1, PLC1, DIP5, ATG41, SRP68, CET1, BMS1, NIP7, RKM1, PGC1, TPK2, ETL1, MIY2,
CBC2, MRPL40, RPL33A, RPL5, NAN1, IDI1, BEM3, YPL113C, SSE1, NOG1, RPS9A, ALD6, OAZ1, MNN9, NOP4, MRX11, RRP12, TAF3, HAA1, ATH1, HTS1, SEC8, TFB4, ARO7, SPE3,

Systematic name: YLR403W
Product: zinc-coordinating transcription factor SFP1
